Desmosterolosis
Source: PathBank, through Pathway Commons. Organism: Homo sapiens.
The pairs below are inferred automatically from reactions and complexes. Any citations are for those, not for the pair itself.

Relations between its molecules:
- ACAT1 catalyses a step that precedes the step catalysed by ACAT2 [PMID 5725512, 15733928, 17371050]; HMGCS2 [PMID 676035, 3709573, 5725512, 7893153, 11479731, 17371050].
- ACAT2 catalyses a step that precedes the step catalysed by ACAT1 [PMID 5725512, 15733928, 17371050]; HMGCS2 [PMID 1358203, 7893153, 15733928].
- CYP51A1 catalyses a step that precedes the step catalysed by TM7SF2 [PMID 2007571, 3771545, 8619637, 11969204, 12618959, 16784888 and 1 more].
- DHCR24 catalyses a step that precedes the step catalysed by CYP51A1, MSMO1; EBP [PMID 10391218, 10391219, 11519011, 14404284, 17984220, 19520779 and 2 more]; SC5D [PMID 3037232, 10344195, 10786622, 11519011, 12189593, 17984220 and 2 more].
- EBP catalyses a step that precedes the step catalysed by DHCR24 [PMID 3037232, 9894009, 10391219, 11519011, 12133002, 17984220 and 2 more]; SC5D [PMID 2422166, 3997841, 9291139, 9894009, 10344195, 10391218 and 8 more].
- FDFT1 catalyses a step that precedes the step catalysed by SQLE [PMID 7864626, 10666321, 10896663].
- FDPS catalyses a step that precedes the step catalysed by GGPS1 [PMID 7295734, 9741684, 10026212, 16684881, 16698791, 33246356].
- GGPS1 catalyses a step that precedes the step catalysed by FDPS [PMID 7295734, 9741684, 10026212, 16684881, 16698791, 33246356].
- HMGCS2 catalyses a step that precedes the step catalysed by ACAT1 [PMID 676035, 3709573, 5725512, 7893153, 11479731, 17371050]; ACAT2 [PMID 1358203, 7893153, 15733928].
- LSS catalyses a step that precedes the step catalysed by CYP51A1 [PMID 2007571, 3771545, 5918048, 8593458, 8619637, 11969204 and 2 more]; DHCR24 [PMID 1577721, 3356951, 3746668, 5918048, 8593458, 14404284 and 3 more].
- MSMO1 catalyses a step that precedes the step catalysed by NSDHL [PMID 240818, 4401584, 7228857, 8663358, 10710235, 12829805 and 1 more].
- MVD catalyses a step that precedes the step catalysed by FDPS [PMID 7295734, 8188698, 8626466, 9741684, 10026212, 16684881 and 2 more]; GGPS1 [PMID 6833883, 8626466, 9741684, 10026212, 16684881, 16698791 and 6 more].
- NSDHL catalyses a step that precedes the step catalysed by HSD17B7 [PMID 4401584, 10710235, 11969204, 12829805, 14506130].
- SC5D catalyses a step that precedes the step catalysed by DHCR24, EBP.
- SQLE catalyses a step that precedes the step catalysed by LSS [PMID 5918048, 8593458, 10666321, 14766201].
- TM7SF2 catalyses a step that precedes the step catalysed by DHCR24; MSMO1 [PMID 16784888].
- 4a-Carboxy-4b-methyl-5a-cholesta-8,24-dien-3b-ol is consumed under control of NSDHL.
- Coenzyme A is consumed under control of ACAT1, ACAT2.
- Each of acetoacetyl-CoA, acetyl-CoA is consumed under control of ACAT1, ACAT2, HMGCS2.
- water is consumed under control of HMGCS2.
- squalene is consumed under control of SQLE [PMID 10666321].
- (S)-2,3-epoxysqualene is consumed under control of LSS [PMID 5918048, 8593458, 14766201, 17925399, 17925400, 18830876 and 1 more].
- (3S)-3-hydroxy-3-methylglutaryl-CoA is consumed under control of HMGCR [PMID 2991281, 6833883, 17015489, 18216769].
- hexadecanoic acid is consumed under control of LIPA, SOAT1.
- (R)-5-diphosphomevalonic acid is consumed under control of MVD [PMID 6833883, 8188698, 8626466, 17015489, 18216769].
- prenyl diphosphate is consumed under control of FDPS, GGPS1 [PMID 9741684, 10026212, 16684881, 33246356]; IDI1.
- cholesterol is consumed under control of DHCR24, LIPA; SOAT1 [PMID 8049197, 8407899, 9020103, 9756920, 9857049, 10438503 and 4 more].
- 5alpha-cholesta-7,24-dien-3beta-ol is consumed under control of DHCR24 [PMID 3037232, 11519011, 17984220, 19520779, 19520780].
- lanosterol is consumed under control of CYP51A1 [PMID 2007571, 3771545, 8619637, 11969204, 18694951, 20149798]; DHCR24 [PMID 1577721, 3356951, 3746668, 14404284, 23050906, 24095826].
- isopentenyl diphosphate is consumed under control of FDPS, GGPS1, IDI1.
- 5alpha-cholest-7-en-3beta-ol is consumed under control of DHCR24; EBP [PMID 11111101]; SC5D [PMID 10344195, 10786622, 12189593, 12812989, 14404284, 26114596].
- geranyl diphosphate is consumed under control of FDPS, GGPS1 [PMID 9741684, 10026212, 16684881].
- 2-trans,6-trans-farnesyl diphosphate is consumed under control of FDFT1.
- (R)-5-phosphomevalonic acid is consumed under control of PMVK.
- desmosterol is consumed under control of DHCR24 [PMID 6833883, 11519011, 17015489, 17984220, 18216769, 19520779 and 2 more].
- cholesta-5,7-dien-3beta-ol is consumed under control of DHCR24, EBP, SC5D.
- 4,4-dimethyl-5alpha-cholesta-8,14,24-trien-3beta-ol is consumed under control of TM7SF2 [PMID 12618959, 16784888].
- zymosterol is consumed under control of DHCR24 [PMID 11519011, 14404284, 17984220, 19520779, 19520780, 26114596]; EBP [PMID 2422166, 9894009, 10391218, 10391219, 12133002].
- 14-demethyllanosterol is consumed under control of DHCR24, MSMO1.
- mevalonic acid is consumed under control of MVK [PMID 9392419].
- Each of 7-dehydrodesmosterol, 24,25-dihydrolanosterol is consumed under control of DHCR24.
- 3-Keto-4-methylzymosterol is consumed under control of HSD17B7.
- 4a-Carboxy-4b-methyl-5a-cholesta-8,24-dien-3b-ol is used to produce 3-Keto-4-methylzymosterol.
- Coenzyme A is used to produce acetyl-CoA.
- acetoacetyl-CoA is used to produce (3S)-3-hydroxy-3-methylglutaryl-CoA, Coenzyme A, acetyl-CoA.
- acetyl-CoA is used to produce (3S)-3-hydroxy-3-methylglutaryl-CoA, Coenzyme A, acetoacetyl-CoA.
- water is used to produce (3S)-3-hydroxy-3-methylglutaryl-CoA, Coenzyme A.
- squalene is used to produce (S)-2,3-epoxysqualene [PMID 1964954, 10666321].
- (S)-2,3-epoxysqualene is used to produce lanosterol [PMID 5918048, 8593458, 14766201, 17925399, 17925400, 18830876 and 1 more].
- (3S)-3-hydroxy-3-methylglutaryl-CoA is used to produce Coenzyme A, mevalonic acid.
- hexadecanoic acid is used to produce cholesteryl ester, water.
- (R)-5-diphosphomevalonic acid is used to produce isopentenyl diphosphate.
- prenyl diphosphate is used to produce isopentenyl diphosphate; geranyl diphosphate [PMID 9741684, 10026212, 16684881, 33246356].
- cholesterol is used to produce water; cholesteryl ester [PMID 4335615, 4340992, 8049197, 8407899, 9756920, 9829992 and 7 more]; desmosterol [PMID 11111101].
- 5alpha-cholesta-7,24-dien-3beta-ol is used to produce 5alpha-cholest-7-en-3beta-ol [PMID 7946524, 17984220, 19520779, 19520780]; 7-dehydrodesmosterol [PMID 3997841, 10344195, 12189593, 12812989].
- lanosterol is used to produce 4,4-dimethyl-5alpha-cholesta-8,14,24-trien-3beta-ol [PMID 2007571, 3771545, 7946524, 8619637, 10405341, 11111101 and 2 more]; 24,25-dihydrolanosterol [PMID 14404284, 23050906, 24095826]; formic acid.
- isopentenyl diphosphate is used to produce 2-trans,6-trans-farnesyl diphosphate, geranyl diphosphate, prenyl diphosphate.
- 5alpha-cholest-7-en-3beta-ol is used to produce 5alpha-cholesta-7,24-dien-3beta-ol [PMID 7946524]; 5alpha-cholest-8-en-3beta-ol [PMID 4475632, 5810070, 11111101, 12133002]; cholesta-5,7-dien-3beta-ol [PMID 10344195, 12189593, 12812989, 14404284, 26114596].
- geranyl diphosphate is used to produce 2-trans,6-trans-farnesyl diphosphate.
- 2-trans,6-trans-farnesyl diphosphate is used to produce squalene.
- (R)-5-phosphomevalonic acid is used to produce (R)-5-diphosphomevalonic acid.
- desmosterol is used to produce cholesterol [PMID 6833883, 11111101, 11519011, 17015489, 17984220, 18216769 and 2 more].
- cholesta-5,7-dien-3beta-ol is used to produce 5alpha-cholest-7-en-3beta-ol, 7-dehydrodesmosterol, 8-Dehydrocholesterol, calciol; cholesterol [PMID 9465114, 14404284, 15670717, 26114596].
- 4,4-dimethyl-5alpha-cholesta-8,14,24-trien-3beta-ol is used to produce 14-demethyllanosterol [PMID 7946524, 9878250, 11969204, 12618959, 16784888].
- zymosterol is used to produce 5alpha-cholesta-7,24-dien-3beta-ol [PMID 2422166, 10391218, 10391219]; 5alpha-cholest-8-en-3beta-ol [PMID 9291139, 9638657, 11519011, 12162789, 14404284, 17984220 and 3 more].
- 14-demethyllanosterol is used to produce 4a-Carboxy-4b-methyl-5a-cholesta-8,24-dien-3b-ol [PMID 6299366, 7430141, 14653780]; 4,4-Dimethyl-5a-cholesta-8-en-3b-ol.
- 4alpha-methylzymosterol is used to produce zymosterol [PMID 11108725].
- mevalonic acid is used to produce (R)-5-phosphomevalonic acid.
- 7-dehydrodesmosterol is used to produce desmosterol [PMID 9465114, 10329655, 11111101]; cholesta-5,7-dien-3beta-ol.
- 24,25-dihydrolanosterol is used to produce lanosterol.
- 3-Keto-4-methylzymosterol is used to produce 4alpha-methylzymosterol.
- Each of ACAT1, ACAT2 controls production of Coenzyme A, acetoacetyl-CoA, acetyl-CoA.
- CYP51A1 controls production of 4,4-dimethyl-5alpha-cholesta-8,14,24-trien-3beta-ol [PMID 2007571, 3771545, 8619637, 11969204, 20149798]; formic acid.
- DHCR24 controls production of 4,4-Dimethyl-5a-cholesta-8-en-3b-ol, 5alpha-cholesta-7,24-dien-3beta-ol, 7-dehydrodesmosterol, cholesta-5,7-dien-3beta-ol, desmosterol, lanosterol; cholesterol [PMID 6833883, 11519011, 17015489, 17984220, 18216769, 19520779 and 2 more]; 5alpha-cholest-8-en-3beta-ol [PMID 11519011, 14404284, 17984220, 19520779, 19520780, 26114596]; 5alpha-cholest-7-en-3beta-ol [PMID 3037232, 11519011, 17984220, 19520779, 19520780]; 24,25-dihydrolanosterol [PMID 1577721, 3356951, 3746668, 14404284, 23050906, 24095826].
- EBP controls production of cholesterol; 5alpha-cholesta-7,24-dien-3beta-ol [PMID 2422166, 9894009, 10391218, 10391219, 12133002]; 5alpha-cholest-8-en-3beta-ol [PMID 11111101].
- FDFT1 controls production of squalene [PMID 1318747, 7864626, 10896663].
- Each of FDPS, GGPS1 controls production of geranyl diphosphate [PMID 9741684, 10026212, 16684881, 33246356]; 2-trans,6-trans-farnesyl diphosphate.
- HMGCR controls production of Coenzyme A, mevalonic acid.
- HMGCS2 controls production of Coenzyme A; (3S)-3-hydroxy-3-methylglutaryl-CoA [PMID 1358203, 7893153, 11479731].
- HSD17B7 controls production of 4alpha-methylzymosterol [PMID 12829805].
- IDI1 controls production of prenyl diphosphate [PMID 8806705]; isopentenyl diphosphate.
- LIPA controls production of cholesteryl ester, water.
- LSS controls production of lanosterol [PMID 5918048, 8593458, 14766201, 17925399, 17925400, 18830876 and 1 more].
- MSMO1 controls production of 4a-Carboxy-4b-methyl-5a-cholesta-8,24-dien-3b-ol.
- MVD controls production of isopentenyl diphosphate.
- MVK controls production of (R)-5-phosphomevalonic acid.
- NSDHL controls production of 3-Keto-4-methylzymosterol.
- PMVK controls production of (R)-5-diphosphomevalonic acid [PMID 6833883, 11111079, 14729858, 16519518, 17015489, 18216769].
- SC5D controls production of 5alpha-cholest-7-en-3beta-ol; cholesta-5,7-dien-3beta-ol [PMID 10344195, 10786622, 12189593, 12812989, 14404284, 26114596].
- SOAT1 controls production of water; cholesteryl ester [PMID 8049197, 8407899, 9756920, 10438503, 11584272, 15850387 and 2 more].
- SQLE controls production of (S)-2,3-epoxysqualene [PMID 10666321].
- TM7SF2 controls production of 14-demethyllanosterol [PMID 12618959, 16784888].
- Coenzyme A reacts with acetoacetyl-CoA.
- acetoacetyl-CoA reacts with acetyl-CoA, water.
- acetyl-CoA reacts with water.
- hexadecanoic acid reacts with cholesterol.
- prenyl diphosphate reacts with isopentenyl diphosphate.
- isopentenyl diphosphate reacts with geranyl diphosphate.

Genes (23): ACAT1, ACAT2, CYP51A1, DHCR24, EBP, FDFT1, FDPS, GGPS1, HMGCR, HMGCS2, HSD17B7, IDI1, LIPA, LSS, MSMO1, MVD, MVK, NSDHL, PMVK, SC5D, SOAT1, SQLE, TM7SF2
Small molecules (35): (3S)-3-hydroxy-3-methylglutaryl-CoA; (R)-5-diphosphomevalonic acid; (R)-5-phosphomevalonic acid; (S)-2,3-epoxysqualene; 14-demethyllanosterol; 2-trans,6-trans-farnesyl diphosphate; 24,25-dihydrolanosterol; 3-Keto-4-methylzymosterol; 4,4-Dimethyl-5a-cholesta-8-en-3b-ol; 4,4-dimethyl-5alpha-cholesta-8,14,24-trien-3beta-ol; 4a-Carboxy-4b-methyl-5a-cholesta-8,24-dien-3b-ol; 4alpha-methylzymosterol; 5alpha-cholest-7-en-3beta-ol; 5alpha-cholest-8-en-3beta-ol; 5alpha-cholesta-7,24-dien-3beta-ol; 7-dehydrodesmosterol; 8-Dehydrocholesterol; Coenzyme A; acetoacetyl-CoA; acetyl-CoA; calciol; cholesta-5,7-dien-3beta-ol; cholesterol; cholesteryl ester; desmosterol; formic acid; geranyl diphosphate; hexadecanoic acid; isopentenyl diphosphate; lanosterol; mevalonic acid; prenyl diphosphate; squalene; water; zymosterol